Organism: Sulfurimonas denitrificans (strain ATCC 33889 / DSM 1251) (Thiomicrospira denitrificans (strain ATCC 33889 / DSM 1251))

Sub-pathway: UDP from UMP (UMPK route)
Step 1 of 1: Uridylate kinase, gene pyrH (Suden_0717), UniProt Q30SN5, EC 2.7.4.22
  UMP + ATP = UDP + ADP [RHEA:24400]
  Regulation: Allosterically activated by GTP. Inhibited by UTP.
  Location: Cytoplasm
  Function: Catalyzes the reversible phosphorylation of UMP to UDP.
  Evidence for the pathway: by sequence model

Sub-pathway: CTP from UDP
Step 2 of 2: CTP synthase, gene pyrG (Suden_2080), UniProt Q30NS7, EC 6.3.4.2
  UTP + L-glutamine + ATP + H2O = CTP + L-glutamate + ADP + phosphate + 2 H(+) [RHEA:26426]
  L-glutamine + H2O = L-glutamate + NH4(+) [RHEA:15889]
  UTP + NH4(+) + ATP = CTP + ADP + phosphate + 2 H(+) [RHEA:16597]
  Regulation: Allosterically activated by GTP, when glutamine is the substrate; GTP has no effect on the reaction when ammonia is the substrate. The allosteric effector GTP functions by stabilizing the protein conformation that binds the tetrahedral intermediate(s) formed during glutamine hydrolysis. Inhibited by the product CTP, via allosteric rather than competitive inhibition.
  Evidence for the pathway: by sequence model

Pathway: CTP biosynthesis via de novo pathway (pyrimidine metabolism) in Sulfurimonas denitrificans (strain ATCC 33889 / DSM 1251) (Thiomicrospira denitrificans (strain ATCC 33889 / DSM 1251)).
